Il2 (MGI:MGI:96548)
GO-CAM causal activity model. Organism: Mus musculus.

Annotated activities:
- Il2 has cytokine activity; occurs in T cell [direct assay: PMID 10485657]
- Il2 has cytokine activity [sequence orthology: GO_REF:0000008]
- Il2 has interleukin-2 receptor binding [sequence orthology: GO_REF:0000008]
- Il2 has interleukin-2 receptor binding; occurs in T cell [direct assay: PMID 7584142]
- Il2 acts causally upstream of or within positive regulation of transcription by RNA polymerase II [direct assay: PMID 10485657]
- Il2 acts causally upstream of or within negative regulation of inflammatory response [mutant phenotype: PMID 7589135]
- Il2 acts causally upstream of or within positive regulation of type II interferon production [direct assay: PMID 17213291]
- Il2 acts causally upstream of or within positive regulation of activated T cell proliferation [direct assay, sequence orthology: GO_REF:0000008, PMID 10485657]
- Il2 acts causally upstream of or within positive regulation of T cell proliferation [direct assay, mutant phenotype: PMID 1588041, PMID 22968459]
- Il2 acts causally upstream of or within cellular response to biotic stimulus [direct assay: PMID 23262141]
- Il2 acts causally upstream of or within positive regulation of tyrosine phosphorylation of STAT protein [direct assay: PMID 10485657]
- Il2 acts causally upstream of or within positive regulation of isotype switching to IgG isotypes [mutant phenotype: PMID 1830926]
- Il2 acts causally upstream of or within extrinsic apoptotic signaling pathway in absence of ligand [direct assay: PMID 12082633]
- Il2 acts causally upstream of or within regulation of T cell homeostatic proliferation [mutant phenotype: PMID 16227984]
- Il2 acts causally upstream of or within negative regulation of lymphocyte proliferation [mutant phenotype: PMID 16227984]
- Il2 acts causally upstream of or within positive regulation of immunoglobulin production [mutant phenotype: PMID 1830926]
- Il2 acts causally upstream of or within positive regulation of B cell proliferation [sequence orthology: PMID 9184696]
- Il2 acts causally upstream of or within negative regulation of B cell apoptotic process [sequence orthology: PMID 9184696]
Other statements:
- Il2 (located in extracellular region (part of T cell)) [direct assay: PMID 7688139]
- Il2 (located in extracellular region (part of serum)) [direct assay: PMID 19139201]
- Il2 (located in extracellular region) [direct assay: PMID 10072077]